N-acetyl-S-(alpha-methyl-4-(2-methylpropyl)benzeneacetyl)cysteine 4-(nitrooxy)butyl ester
organism not stated, Comparative Toxicogenomics Database, MeSH C488176

N-acetyl-S-(alpha-methyl-4-(2-methylpropyl)benzeneacetyl)cysteine 4-(nitrooxy)butyl ester results in increased cleavage of protein:
- CASP3, CASP9, CTNNB1, PARP1 (PMID 21097689)

Effects on cell and tissue processes:
- N-acetyl-S-(alpha-methyl-4-(2-methylpropyl)benzeneacetyl)cysteine 4-(nitrooxy)butyl ester results in increased apoptotic process, in Lymphocytes, Tumor Cells, Cultured (PMID 21097689)
